Complex: Multiprotein complex (CBLB, EGFR, SH3KBP1)
Species: Homo sapiens
Database: CORUM
Description: The adaptor protein CIN85 and its homologue CMS are monoubiquitinated by Cbl/Cbl-b after epidermal growth factor (EGF) stimulation. CIN85 has a dual role in controlling EGFR down-regulation, because it both promotes receptor internalization and participates in endosomal sorting and subsequent degradation of activated receptors.
Synonyms: Multiprotein complex (CBLB, EGFR, CIN85)
Functions: protein ubiquitination; lysosomal protein catabolic process
Cell line: HEK293T cells
Purification: coimmunoprecipitation
Reference: PMID 12218189

Subunits (3):
- CBLB (Cbl proto-oncogene B): E3 ubiquitin-protein ligase CBL-B
- EGFR (epidermal growth factor receptor): Epidermal growth factor receptor
- SH3KBP1 (SH3 domain containing kinase binding protein 1): SH3 domain-containing kinase-binding protein 1
